Collagen biosynthesis and modifying enzymes (part 2 of 9)

Organism: Homo sapiens
Source: Reactome R-HSA-1650814; GO: collagen fibril organization (GO:0030199)

Part of: Collagen formation

Steps, following the curated links (steps without a link are placed after those that make their inputs), 23 in all:

(4) Galactosylation of collagen propeptide hydroxylysines by PLOD3
Inputs: PLOD3:Fe2+ dimer:Lysyl hydroxylated collagen propeptides [endoplasmic reticulum membrane] + UDP-Gal [endoplasmic reticulum lumen]
Outputs: PLOD3:Fe2+ dimer:Galactosyl-hydroxylysyl collagen propeptides [endoplasmic reticulum membrane] + UDP [endoplasmic reticulum lumen]
Catalyst: PLOD3:Fe2+ dimer [endoplasmic reticulum membrane], procollagen galactosyltransferase activity (active unit: PLOD3) (EC 2.4.1.50)
The ER membrane-associated enzyme PLOD3 has collagen galactosyltransferase activity (Heikkinen et al. 2000, Wang et al. 2002) though the biological significance of this has been questioned (Schegg et al. 2009).
Where:
  PLOD3:Fe2+ dimer:Lysyl hydroxylated collagen propeptides = complex of PLOD3:Fe2+ dimer, Lysyl hydroxylated collagen propeptides
  PLOD3:Fe2+ dimer = complex of 2 PLOD3, 2 Fe2+
  Lysyl hydroxylated collagen propeptides = any of 5-Hyl collagen propeptides, 3,4-Hyp 5-Hyl collagen propeptides, 4-Hyp, 5-Hyl collagen propeptides
  5-Hyl collagen propeptides = any of 5Hyl-COL1A1(23-1464), 5Hyl-COL2A1(26-1487), 5Hyl-COL3A1(24-1466), 5Hyl-COL5A1(38-1838), 5Hyl-COL6A1, 5Hyl-COL7A1, 5Hyl-COL1A2(23-1366), 5Hyl-COL4A2(26-1712), 5Hyl-COL5A2(27-1499), 5Hyl-COL6A2, 5Hyl-COL8A2, 5Hyl-COL4A3, COL9A3, 5Hyl-COL5A3, 5Hyl-COL6A3(26-3177), 5Hyl-COL4A4, 5Hyl-COL4A5, 5Hyl-COL6A5, 5Hyl-COL4A6, 5Hyl-COL9A1, 5Hyl-COL8A1(28-744), 5Hyl-COL10A1, 5Hyl-COL11A1(36-1806), 5Hyl-COL12A1, 5Hyl-COL13A1, 5Hyl-COL14A1, 5Hyl-COL19A1, 5Hyl-COL15A1(28-1388), 5Hyl-COL16A1, 5Hyl-COL17A1(1-1497), 5Hyl-COL18A1(24-1754), 5Hyl-COL20A1, 5Hyl-COL21A1, 5Hyl-COL22A1, 5Hyl-COL23A1, 5Hyl-COL24A1, 5Hyl-COL25A1(1-654), 5Hyl-COL26A1, 5Hyl-COL27A1(42-1860), 5Hyl-COL28A1, 5Hyl-COL9A2, 5Hyl-COL11A2, 5Hyl-COL6A6, 5Hyl-COL4A1(28-1669)
  5Hyl-COL1A1(23-1464): with (2S,5R)-5-hydroxylysine
  5Hyl-COL2A1(26-1487): with (2S,5R)-5-hydroxylysine
  5Hyl-COL3A1(24-1466): with (2S,5R)-5-hydroxylysine
  5Hyl-COL5A1(38-1838): with (2S,5R)-5-hydroxylysine
  5Hyl-COL6A1: with (2S,5R)-5-hydroxylysine
  5Hyl-COL7A1: with (2S,5R)-5-hydroxylysine
  5Hyl-COL1A2(23-1366): with (2S,5R)-5-hydroxylysine
  5Hyl-COL4A2(26-1712): with (2S,5R)-5-hydroxylysine
  5Hyl-COL5A2(27-1499): with (2S,5R)-5-hydroxylysine
  5Hyl-COL6A2: with (2S,5R)-5-hydroxylysine
  5Hyl-COL8A2: with (2S,5R)-5-hydroxylysine
  5Hyl-COL4A3: with (2S,5R)-5-hydroxylysine
  5Hyl-COL5A3: with (2S,5R)-5-hydroxylysine
  5Hyl-COL6A3(26-3177): with (2S,5R)-5-hydroxylysine
  5Hyl-COL4A4: with (2S,5R)-5-hydroxylysine
  5Hyl-COL4A5: with (2S,5R)-5-hydroxylysine
  5Hyl-COL6A5: with (2S,5R)-5-hydroxylysine
  5Hyl-COL4A6: with (2S,5R)-5-hydroxylysine
  5Hyl-COL9A1: with (2S,5R)-5-hydroxylysine
  5Hyl-COL8A1(28-744): with (2S,5R)-5-hydroxylysine
  5Hyl-COL10A1: with (2S,5R)-5-hydroxylysine
  5Hyl-COL11A1(36-1806): with (2S,5R)-5-hydroxylysine
  5Hyl-COL12A1: with (2S,5R)-5-hydroxylysine
  5Hyl-COL13A1: with (2S,5R)-5-hydroxylysine
  5Hyl-COL14A1: with (2S,5R)-5-hydroxylysine
  5Hyl-COL19A1: with (2S,5R)-5-hydroxylysine
  5Hyl-COL15A1(28-1388): with (2S,5R)-5-hydroxylysine
  5Hyl-COL16A1: with (2S,5R)-5-hydroxylysine
  5Hyl-COL17A1(1-1497): with (2S,5R)-5-hydroxylysine
  5Hyl-COL18A1(24-1754): with (2S,5R)-5-hydroxylysine
  5Hyl-COL20A1: with (2S,5R)-5-hydroxylysine
  5Hyl-COL21A1: with (2S,5R)-5-hydroxylysine
  5Hyl-COL22A1: with (2S,5R)-5-hydroxylysine
  5Hyl-COL23A1: with (2S,5R)-5-hydroxylysine
  5Hyl-COL24A1: with (2S,5R)-5-hydroxylysine
  5Hyl-COL25A1(1-654): with (2S,5R)-5-hydroxylysine
  5Hyl-COL26A1: with (2S,5R)-5-hydroxylysine
  5Hyl-COL27A1(42-1860): with (2S,5R)-5-hydroxylysine
  5Hyl-COL28A1: with (2S,5R)-5-hydroxylysine
  5Hyl-COL9A2: with (2S,5R)-5-hydroxylysine
  5Hyl-COL11A2: with (2S,5R)-5-hydroxylysine
  5Hyl-COL6A6: with (2S,5R)-5-hydroxylysine
  5Hyl-COL4A1(28-1669): with (2S,5R)-5-hydroxylysine
  3,4-Hyp 5-Hyl collagen propeptides = any of 3x4Hyp-3Hyp-5Hyl-COL1A1(23-1464), 3x4Hyp-3Hyp-5Hyl-COL2A1(26-1487), 3x4Hyp-3Hyp-5Hyl-COL3A1(24-1466), 3x4Hyp-3Hyp-5Hyl-COL5A1(38-1838), 3x4Hyp-3Hyp-5Hyl-COL6A1, 3x4Hyp-3Hyp-5Hyl-COL7A1, 3x4Hyp-3Hyp-5Hyl-COL1A2(23-1366), 3x4Hyp-3Hyp-5Hyl-COL4A2(26-1712), 3x4Hyp-3Hyp-5Hyl-COL9A2, 3x4Hyp-3Hyp-5Hyl-COL5A2(27-1499), 3x4Hyp-3Hyp-5Hyl-COL6A2, 3x4Hyp-3Hyp-5Hyl-COL8A2, 3x4Hyp-3Hyp-5Hyl-COL4A3(29-1670), 3x4Hyp-3Hyp-5Hyl-COL9A3, 3,4-Hyp 5-Hyl collagen alpha-3(V) propeptide (COL5A3), 3x4Hyp-3Hyp-5Hyl-COL6A3(26-3177), 3x4Hyp-3Hyp-5Hyl-COL4A4, 3x4Hyp-3Hyp-5Hyl-COL4A5, 3Hyp-4Hyp-5Hyl-COL6A5, 3x4Hyp-3Hyp-5Hyl-COL4A6, 3Hyp-4Hyp-5Hyl-COL6A6, 3x4Hyp-3Hyp-5Hyl-COL9A1, 3x4Hyp-3Hyp-5Hyl-COL8A1(28-744), 3x4Hyp-3Hyp-5Hyl-COL10A1, 3x4Hyp-3Hyp-5Hyl-COL11A1(36-1806), 3x4Hyp-3Hyp-5Hyl-COL12A1, 3x4Hyp-3Hyp-5Hyl-COL13A1, 3x4Hyp-3Hyp-5Hyl-COL14A1, 3x4Hyp-3Hyp-5Hyl-COL19A1, 3x4Hyp-3Hyp-5Hyl-COL15A1(28-1388), 3x4Hyp-3Hyp-5Hyl-COL16A1, 3x4Hyp-3Hyp-5Hyl-COL17A1(1-1497), 3x4Hyp-3Hyp-5Hyl-COL18A1(24-1754), 3x4Hyp-3Hyp-5Hyl-COL20A1, 3x4Hyp-3Hyp-5Hyl-COL21A1, 3x4Hyp-3Hyp-5Hyl-COL22A1, 3x4Hyp-3Hyp-5Hyl-COL23A1, 3x4Hyp-3Hyp-5Hyl-COL24A1, 3x4Hyp-3Hyp-5Hyl-COL25A1(1-654), 3x4Hyp-3Hyp-5Hyl-COL26A1, 3x4Hyp-3Hyp-5Hyl-COL27A1(42-1860), 3x4Hyp-3Hyp-5Hyl-COL28A1, 3x4Hyp-3Hyp-5Hyl-COL11A2, 3x4Hyp-3Hyp-5Hyl-COL4A1(28-1669)
  3x4Hyp-3Hyp-5Hyl-COL1A1(23-1464): with 3 x (2S,4R)-4-hydroxyproline, (2S,3S)-3-hydroxyproline, (2S,5R)-5-hydroxylysine
  3x4Hyp-3Hyp-5Hyl-COL2A1(26-1487): with 3 x (2S,4R)-4-hydroxyproline, (2S,3S)-3-hydroxyproline, (2S,5R)-5-hydroxylysine
  3x4Hyp-3Hyp-5Hyl-COL3A1(24-1466): with 3 x (2S,4R)-4-hydroxyproline, (2S,3S)-3-hydroxyproline, (2S,5R)-5-hydroxylysine
  3x4Hyp-3Hyp-5Hyl-COL5A1(38-1838): with 3 x (2S,4R)-4-hydroxyproline, (2S,3S)-3-hydroxyproline, (2S,5R)-5-hydroxylysine
  3x4Hyp-3Hyp-5Hyl-COL6A1: with 3 x (2S,4R)-4-hydroxyproline, (2S,3S)-3-hydroxyproline, (2S,5R)-5-hydroxylysine
  3x4Hyp-3Hyp-5Hyl-COL7A1: with 3 x (2S,4R)-4-hydroxyproline, (2S,3S)-3-hydroxyproline, (2S,5R)-5-hydroxylysine
  3x4Hyp-3Hyp-5Hyl-COL1A2(23-1366): with 3 x (2S,4R)-4-hydroxyproline, (2S,3S)-3-hydroxyproline, (2S,5R)-5-hydroxylysine
  3x4Hyp-3Hyp-5Hyl-COL4A2(26-1712): with 3 x (2S,4R)-4-hydroxyproline, (2S,3S)-3-hydroxyproline, (2S,5R)-5-hydroxylysine
  3x4Hyp-3Hyp-5Hyl-COL9A2: with 3 x (2S,4R)-4-hydroxyproline, (2S,3S)-3-hydroxyproline, (2S,5R)-5-hydroxylysine
  3x4Hyp-3Hyp-5Hyl-COL5A2(27-1499): with 3 x (2S,4R)-4-hydroxyproline, (2S,3S)-3-hydroxyproline, (2S,5R)-5-hydroxylysine
  3x4Hyp-3Hyp-5Hyl-COL6A2: with 3 x (2S,4R)-4-hydroxyproline, (2S,3S)-3-hydroxyproline, (2S,5R)-5-hydroxylysine
  3x4Hyp-3Hyp-5Hyl-COL8A2: with 3 x (2S,4R)-4-hydroxyproline, (2S,3S)-3-hydroxyproline, (2S,5R)-5-hydroxylysine
  3x4Hyp-3Hyp-5Hyl-COL4A3(29-1670): with 3 x (2S,4R)-4-hydroxyproline, (2S,3S)-3-hydroxyproline, (2S,5R)-5-hydroxylysine
  3x4Hyp-3Hyp-5Hyl-COL9A3: with (2S,3S)-3-hydroxyproline, 3 x (2S,4R)-4-hydroxyproline, (2S,5R)-5-hydroxylysine
  3,4-Hyp 5-Hyl collagen alpha-3(V) propeptide (COL5A3): with 3 x (2S,4R)-4-hydroxyproline, (2S,3S)-3-hydroxyproline, (2S,5R)-5-hydroxylysine
  3x4Hyp-3Hyp-5Hyl-COL6A3(26-3177): with 3 x (2S,4R)-4-hydroxyproline, (2S,3S)-3-hydroxyproline, (2S,5R)-5-hydroxylysine
  3x4Hyp-3Hyp-5Hyl-COL4A4: with 3 x (2S,4R)-4-hydroxyproline, (2S,3S)-3-hydroxyproline, (2S,5R)-5-hydroxylysine
  3x4Hyp-3Hyp-5Hyl-COL4A5: with 3 x (2S,4R)-4-hydroxyproline, (2S,3S)-3-hydroxyproline, (2S,5R)-5-hydroxylysine
  3Hyp-4Hyp-5Hyl-COL6A5: with (2S,4R)-4-hydroxyproline, (2S,3S)-3-hydroxyproline, (2S,5R)-5-hydroxylysine
  3x4Hyp-3Hyp-5Hyl-COL4A6: with 3 x (2S,4R)-4-hydroxyproline, (2S,3S)-3-hydroxyproline, (2S,5R)-5-hydroxylysine
  3Hyp-4Hyp-5Hyl-COL6A6: with (2S,4R)-4-hydroxyproline, (2S,3S)-3-hydroxyproline, (2S,5R)-5-hydroxylysine
  3x4Hyp-3Hyp-5Hyl-COL9A1: with 3 x (2S,4R)-4-hydroxyproline, (2S,3S)-3-hydroxyproline, (2S,5R)-5-hydroxylysine
  3x4Hyp-3Hyp-5Hyl-COL8A1(28-744): with 3 x (2S,4R)-4-hydroxyproline, (2S,3S)-3-hydroxyproline, (2S,5R)-5-hydroxylysine
  3x4Hyp-3Hyp-5Hyl-COL10A1: with 3 x (2S,4R)-4-hydroxyproline, (2S,3S)-3-hydroxyproline, (2S,5R)-5-hydroxylysine
  3x4Hyp-3Hyp-5Hyl-COL11A1(36-1806): with 3 x (2S,4R)-4-hydroxyproline, (2S,3S)-3-hydroxyproline, (2S,5R)-5-hydroxylysine
  3x4Hyp-3Hyp-5Hyl-COL12A1: with 3 x (2S,4R)-4-hydroxyproline, (2S,3S)-3-hydroxyproline, (2S,5R)-5-hydroxylysine
  3x4Hyp-3Hyp-5Hyl-COL13A1: with 3 x (2S,4R)-4-hydroxyproline, (2S,3S)-3-hydroxyproline, (2S,5R)-5-hydroxylysine
  3x4Hyp-3Hyp-5Hyl-COL14A1: with 3 x (2S,4R)-4-hydroxyproline, (2S,3S)-3-hydroxyproline, (2S,5R)-5-hydroxylysine
  3x4Hyp-3Hyp-5Hyl-COL19A1: with 3 x (2S,4R)-4-hydroxyproline, (2S,3S)-3-hydroxyproline, (2S,5R)-5-hydroxylysine
  3x4Hyp-3Hyp-5Hyl-COL15A1(28-1388): with 3 x (2S,4R)-4-hydroxyproline, (2S,3S)-3-hydroxyproline, (2S,5R)-5-hydroxylysine
  3x4Hyp-3Hyp-5Hyl-COL16A1: with 3 x (2S,4R)-4-hydroxyproline, (2S,3S)-3-hydroxyproline, (2S,5R)-5-hydroxylysine
  3x4Hyp-3Hyp-5Hyl-COL17A1(1-1497): with 3 x (2S,4R)-4-hydroxyproline, (2S,3S)-3-hydroxyproline, (2S,5R)-5-hydroxylysine
  3x4Hyp-3Hyp-5Hyl-COL18A1(24-1754): with 3 x (2S,4R)-4-hydroxyproline, (2S,3S)-3-hydroxyproline, (2S,5R)-5-hydroxylysine
  3x4Hyp-3Hyp-5Hyl-COL20A1: with 3 x (2S,4R)-4-hydroxyproline, (2S,3S)-3-hydroxyproline, (2S,5R)-5-hydroxylysine
  3x4Hyp-3Hyp-5Hyl-COL21A1: with 3 x (2S,4R)-4-hydroxyproline, (2S,3S)-3-hydroxyproline, (2S,5R)-5-hydroxylysine
  3x4Hyp-3Hyp-5Hyl-COL22A1: with 3 x (2S,4R)-4-hydroxyproline, (2S,3S)-3-hydroxyproline, (2S,5R)-5-hydroxylysine
  3x4Hyp-3Hyp-5Hyl-COL23A1: with 3 x (2S,4R)-4-hydroxyproline, (2S,3S)-3-hydroxyproline, (2S,5R)-5-hydroxylysine
  3x4Hyp-3Hyp-5Hyl-COL24A1: with 3 x (2S,4R)-4-hydroxyproline, (2S,3S)-3-hydroxyproline, (2S,5R)-5-hydroxylysine
  3x4Hyp-3Hyp-5Hyl-COL25A1(1-654): with 3 x (2S,4R)-4-hydroxyproline, (2S,3S)-3-hydroxyproline, (2S,5R)-5-hydroxylysine
  3x4Hyp-3Hyp-5Hyl-COL26A1: with 3 x (2S,4R)-4-hydroxyproline, (2S,3S)-3-hydroxyproline, (2S,5R)-5-hydroxylysine
  3x4Hyp-3Hyp-5Hyl-COL27A1(42-1860): with 3 x (2S,4R)-4-hydroxyproline, (2S,3S)-3-hydroxyproline, (2S,5R)-5-hydroxylysine
  3x4Hyp-3Hyp-5Hyl-COL28A1: with 3 x (2S,4R)-4-hydroxyproline, (2S,3S)-3-hydroxyproline, (2S,5R)-5-hydroxylysine
  3x4Hyp-3Hyp-5Hyl-COL11A2: with 3 x (2S,4R)-4-hydroxyproline, (2S,3S)-3-hydroxyproline, (2S,5R)-5-hydroxylysine
  3x4Hyp-3Hyp-5Hyl-COL4A1(28-1669): with 3 x (2S,4R)-4-hydroxyproline, (2S,3S)-3-hydroxyproline, (2S,5R)-5-hydroxylysine
  4-Hyp, 5-Hyl collagen propeptides = any of 3x4Hyp-5Hyl-COL1A1(23-1464), 3x4Hyp-5Hyl-COL2A1(26-1487), 3x4Hyp-5Hyl-COL3A1(24-1466), 3x4Hyp-5Hyl-COL5A1(38-1838), 3x4Hyp-5Hyl-COL6A1, 3x4Hyp-5Hyl-COL7A1, 3x4Hyp-5Hyl-COL8A1(28-744), 3x4Hyp-5Hyl-COL9A1, 3x4Hyp-5Hyl-COL10A1, 3x4Hyp-5Hyl-COL11A1(36-1806), 3x4Hyp-5Hyl-COL12A1, 3x4Hyp-5Hyl-COL13A1, 3x4Hyp-5Hyl-COL14A1, 3x4Hyp-5Hyl-COL15A1(28-1388), 3x4Hyp-5Hyl-COL16A1, 3x4Hyp-5Hyl-COL17A1(1-1497), 3x4Hyp-5Hyl-COL18A1(24-1754), 3x4Hyp-5Hyl-COL19A1, 3x4Hyp-5Hyl-COL20A1, 3x4Hyp-5Hyl-COL21A1, 3x4Hyp-5Hyl-COL22A1, 3x4Hyp-5Hyl-COL23A1, 3x4Hyp-5Hyl-COL24A1, 3x4Hyp-5Hyl-COL25A1(1-654), 3x4Hyp-5Hyl-COL1A2(23-1366), 3x4Hyp-5Hyl-COL4A2(26-1712), 3x4Hyp-5Hyl-COL5A2(27-1499), 3x4Hyp-5Hyl-COL6A2, 3x4Hyp-5Hyl-COL8A2, 3x4Hyp-5Hyl-COL11A2, 3x4Hyp-5Hyl-COL4A3, 3x4Hyp-5Hyl-COL9A3, 3x4Hyp-5Hyl-COL5A3, 3x4Hyp-5Hyl-COL6A3(26-3177), 3x4Hyp-5Hyl-COL4A4, 3x4Hyp-5Hyl-COL4A5, 4Hyp-5Hyl-COL6A5, 3x4Hyp-5Hyl-COL4A6, 4Hyp-5Hyl-COL6A6, 3x4Hyp-5Hyl-COL26A1, 3x4Hyp-5Hyl-COL27A1(42-1860), 3x4Hyp-5Hyl-COL28A1, 3x4Hyp-5Hyl-COL9A2, 3x4Hyp-5Hyl-COL4A1(28-1669)
  3x4Hyp-5Hyl-COL1A1(23-1464): with 3 x (2S,4R)-4-hydroxyproline, (2S,5R)-5-hydroxylysine
  3x4Hyp-5Hyl-COL2A1(26-1487): with 3 x (2S,4R)-4-hydroxyproline, (2S,5R)-5-hydroxylysine
  3x4Hyp-5Hyl-COL3A1(24-1466): with 3 x (2S,4R)-4-hydroxyproline, (2S,5R)-5-hydroxylysine
  3x4Hyp-5Hyl-COL5A1(38-1838): with 3 x (2S,4R)-4-hydroxyproline, (2S,5R)-5-hydroxylysine
  3x4Hyp-5Hyl-COL6A1: with 3 x (2S,4R)-4-hydroxyproline, (2S,5R)-5-hydroxylysine
  3x4Hyp-5Hyl-COL7A1: with 3 x (2S,4R)-4-hydroxyproline, (2S,5R)-5-hydroxylysine
  3x4Hyp-5Hyl-COL8A1(28-744): with 3 x (2S,4R)-4-hydroxyproline, (2S,5R)-5-hydroxylysine
  3x4Hyp-5Hyl-COL9A1: with 3 x (2S,4R)-4-hydroxyproline, (2S,5R)-5-hydroxylysine
  3x4Hyp-5Hyl-COL10A1: with 3 x (2S,4R)-4-hydroxyproline, (2S,5R)-5-hydroxylysine
  3x4Hyp-5Hyl-COL11A1(36-1806): with 3 x (2S,4R)-4-hydroxyproline, (2S,5R)-5-hydroxylysine
  3x4Hyp-5Hyl-COL12A1: with 3 x (2S,4R)-4-hydroxyproline, (2S,5R)-5-hydroxylysine
  3x4Hyp-5Hyl-COL13A1: with 3 x (2S,4R)-4-hydroxyproline, (2S,5R)-5-hydroxylysine
  3x4Hyp-5Hyl-COL14A1: with 3 x (2S,4R)-4-hydroxyproline, (2S,5R)-5-hydroxylysine
  3x4Hyp-5Hyl-COL15A1(28-1388): with 3 x (2S,4R)-4-hydroxyproline, (2S,5R)-5-hydroxylysine
  3x4Hyp-5Hyl-COL16A1: with 3 x (2S,4R)-4-hydroxyproline, (2S,5R)-5-hydroxylysine
  3x4Hyp-5Hyl-COL17A1(1-1497): with 3 x (2S,4R)-4-hydroxyproline, (2S,5R)-5-hydroxylysine
  3x4Hyp-5Hyl-COL18A1(24-1754): with 3 x (2S,4R)-4-hydroxyproline, (2S,5R)-5-hydroxylysine
  3x4Hyp-5Hyl-COL19A1: with 3 x (2S,4R)-4-hydroxyproline, (2S,5R)-5-hydroxylysine
  3x4Hyp-5Hyl-COL20A1: with 3 x (2S,4R)-4-hydroxyproline, (2S,5R)-5-hydroxylysine
  3x4Hyp-5Hyl-COL21A1: with 3 x (2S,4R)-4-hydroxyproline, (2S,5R)-5-hydroxylysine
  3x4Hyp-5Hyl-COL22A1: with 3 x (2S,4R)-4-hydroxyproline, (2S,5R)-5-hydroxylysine
  3x4Hyp-5Hyl-COL23A1: with 3 x (2S,4R)-4-hydroxyproline, (2S,5R)-5-hydroxylysine
  3x4Hyp-5Hyl-COL24A1: with 3 x (2S,4R)-4-hydroxyproline, (2S,5R)-5-hydroxylysine
  3x4Hyp-5Hyl-COL25A1(1-654): with 3 x (2S,4R)-4-hydroxyproline, (2S,5R)-5-hydroxylysine
  3x4Hyp-5Hyl-COL1A2(23-1366): with 3 x (2S,4R)-4-hydroxyproline, (2S,5R)-5-hydroxylysine
  3x4Hyp-5Hyl-COL4A2(26-1712): with 3 x (2S,4R)-4-hydroxyproline, (2S,5R)-5-hydroxylysine
  3x4Hyp-5Hyl-COL5A2(27-1499): with 3 x (2S,4R)-4-hydroxyproline, (2S,5R)-5-hydroxylysine
  3x4Hyp-5Hyl-COL6A2: with 3 x (2S,4R)-4-hydroxyproline, (2S,5R)-5-hydroxylysine
  3x4Hyp-5Hyl-COL8A2: with 3 x (2S,4R)-4-hydroxyproline, (2S,5R)-5-hydroxylysine
  3x4Hyp-5Hyl-COL11A2: with 3 x (2S,4R)-4-hydroxyproline, (2S,5R)-5-hydroxylysine
  3x4Hyp-5Hyl-COL4A3: with 3 x (2S,4R)-4-hydroxyproline, (2S,5R)-5-hydroxylysine
  3x4Hyp-5Hyl-COL9A3: with 3 x (2S,4R)-4-hydroxyproline, (2S,5R)-5-hydroxylysine
  3x4Hyp-5Hyl-COL5A3: with 3 x (2S,4R)-4-hydroxyproline, (2S,5R)-5-hydroxylysine
  3x4Hyp-5Hyl-COL6A3(26-3177): with 3 x (2S,4R)-4-hydroxyproline, (2S,5R)-5-hydroxylysine
  3x4Hyp-5Hyl-COL4A4: with 3 x (2S,4R)-4-hydroxyproline, (2S,5R)-5-hydroxylysine
  3x4Hyp-5Hyl-COL4A5: with 3 x (2S,4R)-4-hydroxyproline, (2S,5R)-5-hydroxylysine
  4Hyp-5Hyl-COL6A5: with (2S,4R)-4-hydroxyproline, (2S,5R)-5-hydroxylysine
  3x4Hyp-5Hyl-COL4A6: with 3 x (2S,4R)-4-hydroxyproline, (2S,5R)-5-hydroxylysine
  4Hyp-5Hyl-COL6A6: with (2S,4R)-4-hydroxyproline, (2S,5R)-5-hydroxylysine
  3x4Hyp-5Hyl-COL26A1: with 3 x (2S,4R)-4-hydroxyproline, (2S,5R)-5-hydroxylysine
  3x4Hyp-5Hyl-COL27A1(42-1860): with 3 x (2S,4R)-4-hydroxyproline, (2S,5R)-5-hydroxylysine
  3x4Hyp-5Hyl-COL28A1: with 3 x (2S,4R)-4-hydroxyproline, (2S,5R)-5-hydroxylysine
  3x4Hyp-5Hyl-COL9A2: with 3 x (2S,4R)-4-hydroxyproline, (2S,5R)-5-hydroxylysine
  3x4Hyp-5Hyl-COL4A1(28-1669): with 3 x (2S,4R)-4-hydroxyproline, (2S,5R)-5-hydroxylysine
  UDP-Gal = UDP-alpha-D-galactose(2-)
  PLOD3:Fe2+ dimer:Galactosyl-hydroxylysyl collagen propeptides = complex of PLOD3:Fe2+ dimer, Galactosyl-hydroxylysyl collagen propeptides
  Galactosyl-hydroxylysyl collagen propeptides = any of 5-Gal-Hyl collagen propeptides, 4-Hyp 5-Gal-Hyl collagen propeptides, 3,4-Hyp 5-Gal-Hyl collagen propeptides
  5-Gal-Hyl collagen propeptides = any of GalHyl-COL1A1(23-1464), GalHyl-COL2A1(26-1487), GalHyl-COL3A1(24-1466), GalHyl-COL5A1(38-1838), GalHyl-COL6A1, GalHyl-COL7A1, GalHyl-COL1A2(23-1366), GalHyl-COL4A2(26-1712), GalHyl-COL9A2, GalHyl-COL5A2(27-1499), GalHyl-COL6A2, GalHyl-COL8A2, GalHyl-COL11A2, GalHyl-COL4A3, GalHyl-COL9A3, GalHyl-COL5A3, GalHyl-COL6A3(26-3177), GalHyl-COL4A4, GalHyl-COL4A5, GalHyl-COL6A5, GalHyl-COL4A6, GalHyl-COL9A1, GalHyl-COL8A1(28-744), GalHyl-COL10A1, GalHyl-COL11A1(36-1806), GalHyl-COL12A1, GalHyl-COL13A1, GalHyl-COL14A1, GalHyl-COL19A1, GalHyl-COL15A1(28-1388), GalHyl-COL16A1, GalHyl-COL17A1(1-1497), GalHyl-COL18A1(24-1754), GalHyl-COL20A1, GalHyl-COL21A1, GalHyl-COL22A1, GalHyl-COL23A1, GalHyl-COL24A1, GalHyl-COL25A1(1-654), GalHyl-COL26A1, GalHyl-COL27A1(42-1860), GalHyl-COL28A1, GalHyl-COL6A6, GalHyl-COL4A1(24-1669)
  GalHyl-COL1A1(23-1464): with O5-galactosyl-L-hydroxylysine
  GalHyl-COL2A1(26-1487): with O5-galactosyl-L-hydroxylysine
  GalHyl-COL3A1(24-1466): with O5-galactosyl-L-hydroxylysine
  GalHyl-COL5A1(38-1838): with O5-galactosyl-L-hydroxylysine
  GalHyl-COL6A1: with O5-galactosyl-L-hydroxylysine
  GalHyl-COL7A1: with O5-galactosyl-L-hydroxylysine
  GalHyl-COL1A2(23-1366): with O5-galactosyl-L-hydroxylysine
  GalHyl-COL4A2(26-1712): with O5-galactosyl-L-hydroxylysine
  GalHyl-COL9A2: with O5-galactosyl-L-hydroxylysine
  GalHyl-COL5A2(27-1499): with O5-galactosyl-L-hydroxylysine
  GalHyl-COL6A2: with O5-galactosyl-L-hydroxylysine
  GalHyl-COL8A2: with O5-galactosyl-L-hydroxylysine
  GalHyl-COL11A2: with O5-galactosyl-L-hydroxylysine
  GalHyl-COL4A3: with O5-galactosyl-L-hydroxylysine
  GalHyl-COL9A3: with O5-galactosyl-L-hydroxylysine
  GalHyl-COL5A3: with O5-galactosyl-L-hydroxylysine
  GalHyl-COL6A3(26-3177): with O5-galactosyl-L-hydroxylysine
  GalHyl-COL4A4: with O5-galactosyl-L-hydroxylysine
  GalHyl-COL4A5: with O5-galactosyl-L-hydroxylysine
  GalHyl-COL6A5: with O5-galactosyl-L-hydroxylysine
  GalHyl-COL4A6: with O5-galactosyl-L-hydroxylysine
  GalHyl-COL9A1: with O5-galactosyl-L-hydroxylysine
  GalHyl-COL8A1(28-744): with O5-galactosyl-L-hydroxylysine
  GalHyl-COL10A1: with O5-galactosyl-L-hydroxylysine
  GalHyl-COL11A1(36-1806): with O5-galactosyl-L-hydroxylysine
  GalHyl-COL12A1: with O5-galactosyl-L-hydroxylysine
  GalHyl-COL13A1: with O5-galactosyl-L-hydroxylysine
  GalHyl-COL14A1: with O5-galactosyl-L-hydroxylysine
  GalHyl-COL19A1: with O5-galactosyl-L-hydroxylysine
  GalHyl-COL15A1(28-1388): with O5-galactosyl-L-hydroxylysine
  GalHyl-COL16A1: with O5-galactosyl-L-hydroxylysine
  GalHyl-COL17A1(1-1497): with O5-galactosyl-L-hydroxylysine
  GalHyl-COL18A1(24-1754): with O5-galactosyl-L-hydroxylysine
  GalHyl-COL20A1: with O5-galactosyl-L-hydroxylysine
  GalHyl-COL21A1: with O5-galactosyl-L-hydroxylysine
  GalHyl-COL22A1: with O5-galactosyl-L-hydroxylysine
  GalHyl-COL23A1: with O5-galactosyl-L-hydroxylysine
  GalHyl-COL24A1: with O5-galactosyl-L-hydroxylysine
  GalHyl-COL25A1(1-654): with O5-galactosyl-L-hydroxylysine
  GalHyl-COL26A1: with O5-galactosyl-L-hydroxylysine
  GalHyl-COL27A1(42-1860): with O5-galactosyl-L-hydroxylysine
  GalHyl-COL28A1: with O5-galactosyl-L-hydroxylysine
  GalHyl-COL6A6: with O5-galactosyl-L-hydroxylysine
  GalHyl-COL4A1(24-1669): with O5-galactosyl-L-hydroxylysine
  4-Hyp 5-Gal-Hyl collagen propeptides = any of 3x4Hyp-GalHyl-COL1A1(23-1464), 3x4Hyp-GalHyl-COL2A1(26-1487), 3x4Hyp-GalHyl-COL3A1(24-1466), 3x4Hyp-GalHyl-COL5A1(38-1838), 3x4Hyp-GalHyl-COL6A1, 3x4Hyp-GalHyl-COL7A1, 3x4Hyp-GalHyl-COL1A2(23-1366), 3x4Hyp-GalHyl-COL4A2(26-1712), 3x4Hyp-GalHyl-COL9A2, 3x4Hyp-GalHyl-COL5A2(27-1499), 3x4Hyp-GalHyl-COL6A2, 3x4Hyp-GalHyl-COL8A2, 3x4Hyp-GalHyl-COL11A2, 3x4Hyp-GalHyl-COL4A3(29-1670), 3x4Hyp-GalHyl-COL9A3, 3x4Hyp-GalHyl-COL5A3, 3x4Hyp-GalHyl-COL6A3(26-3177), 3x4Hyp-GalHyl-COL4A4, 3x4Hyp-GalHyl-COL4A5, 4Hyp-GalHyl-COL6A5, 3x4Hyp-GalHyl-COL4A6, 4Hyp-GalHyl-COL6A6, 3x4Hyp-GalHyl-COL9A1, 3x4Hyp-GalHyl-COL8A1(28-744), 3x4Hyp-GalHyl-COL10A1, 3x4Hyp-GalHyl-COL11A1(36-1806), 3x4Hyp-GalHyl-COL12A1, 3x4Hyp-GalHyl-COL13A1, 3x4Hyp-GalHyl-COL14A1, 3x4Hyp-GalHyl-COL19A1, 3x4Hyp-GalHyl-COL15A1(28-1388), 3x4Hyp-GalHyl-COL16A1, 3x4Hyp-GalHyl-COL17A1(1-1497), 3x4Hyp-GalHyl-COL18A1(24-1754), 3x4Hyp-GalHyl-COL20A1, 3x4Hyp-GalHyl-COL21A1, 3x4Hyp-GalHyl-COL22A1, 3x4Hyp-GalHyl-COL23A1, 3x4Hyp-GalHyl-COL24A1, 3x4Hyp-GalHyl-COL25A1(1-654), 3x4Hyp-GalHyl-COL26A1, 3x4Hyp-GalHyl-COL27A1(42-1860), 3x4Hyp-GalHyl-COL28A1, 3x4Hyp-GalHyl-COL4A1(28-1669)
  3x4Hyp-GalHyl-COL1A1(23-1464): with 3 x (2S,4R)-4-hydroxyproline, O5-galactosyl-L-hydroxylysine
  3x4Hyp-GalHyl-COL2A1(26-1487): with 3 x (2S,4R)-4-hydroxyproline, O5-galactosyl-L-hydroxylysine
  3x4Hyp-GalHyl-COL3A1(24-1466): with 3 x (2S,4R)-4-hydroxyproline, O5-galactosyl-L-hydroxylysine
  3x4Hyp-GalHyl-COL5A1(38-1838): with 3 x (2S,4R)-4-hydroxyproline, O5-galactosyl-L-hydroxylysine
  3x4Hyp-GalHyl-COL6A1: with 3 x (2S,4R)-4-hydroxyproline, O5-galactosyl-L-hydroxylysine
  3x4Hyp-GalHyl-COL7A1: with 3 x (2S,4R)-4-hydroxyproline, O5-galactosyl-L-hydroxylysine
  3x4Hyp-GalHyl-COL1A2(23-1366): with 3 x (2S,4R)-4-hydroxyproline, O5-galactosyl-L-hydroxylysine
  3x4Hyp-GalHyl-COL4A2(26-1712): with 3 x (2S,4R)-4-hydroxyproline, O5-galactosyl-L-hydroxylysine
  3x4Hyp-GalHyl-COL9A2: with 3 x (2S,4R)-4-hydroxyproline, O5-galactosyl-L-hydroxylysine
  3x4Hyp-GalHyl-COL5A2(27-1499): with 3 x (2S,4R)-4-hydroxyproline, O5-galactosyl-L-hydroxylysine
  3x4Hyp-GalHyl-COL6A2: with 3 x (2S,4R)-4-hydroxyproline, O5-galactosyl-L-hydroxylysine
  3x4Hyp-GalHyl-COL8A2: with 3 x (2S,4R)-4-hydroxyproline, O5-galactosyl-L-hydroxylysine
  3x4Hyp-GalHyl-COL11A2: with 3 x (2S,4R)-4-hydroxyproline, O5-galactosyl-L-hydroxylysine
  3x4Hyp-GalHyl-COL4A3(29-1670): with 3 x (2S,4R)-4-hydroxyproline, O5-galactosyl-L-hydroxylysine
  3x4Hyp-GalHyl-COL9A3: with 3 x (2S,4R)-4-hydroxyproline, O5-galactosyl-L-hydroxylysine
  3x4Hyp-GalHyl-COL5A3: with 3 x (2S,4R)-4-hydroxyproline, O5-galactosyl-L-hydroxylysine
  3x4Hyp-GalHyl-COL6A3(26-3177): with 3 x (2S,4R)-4-hydroxyproline, O5-galactosyl-L-hydroxylysine
  3x4Hyp-GalHyl-COL4A4: with 3 x (2S,4R)-4-hydroxyproline, O5-galactosyl-L-hydroxylysine
  3x4Hyp-GalHyl-COL4A5: with 3 x (2S,4R)-4-hydroxyproline, O5-galactosyl-L-hydroxylysine
  4Hyp-GalHyl-COL6A5: with (2S,4R)-4-hydroxyproline, O5-galactosyl-L-hydroxylysine
  3x4Hyp-GalHyl-COL4A6: with 3 x (2S,4R)-4-hydroxyproline, O5-galactosyl-L-hydroxylysine
  4Hyp-GalHyl-COL6A6: with (2S,4R)-4-hydroxyproline, O5-galactosyl-L-hydroxylysine
  3x4Hyp-GalHyl-COL9A1: with 3 x (2S,4R)-4-hydroxyproline, O5-galactosyl-L-hydroxylysine
  3x4Hyp-GalHyl-COL8A1(28-744): with 3 x (2S,4R)-4-hydroxyproline, O5-galactosyl-L-hydroxylysine
  3x4Hyp-GalHyl-COL10A1: with 3 x (2S,4R)-4-hydroxyproline, O5-galactosyl-L-hydroxylysine
  3x4Hyp-GalHyl-COL11A1(36-1806): with 3 x (2S,4R)-4-hydroxyproline, O5-galactosyl-L-hydroxylysine
  3x4Hyp-GalHyl-COL12A1: with 3 x (2S,4R)-4-hydroxyproline, O5-galactosyl-L-hydroxylysine
  3x4Hyp-GalHyl-COL13A1: with 3 x (2S,4R)-4-hydroxyproline, O5-galactosyl-L-hydroxylysine
  3x4Hyp-GalHyl-COL14A1: with 3 x (2S,4R)-4-hydroxyproline, O5-galactosyl-L-hydroxylysine
  3x4Hyp-GalHyl-COL19A1: with 3 x (2S,4R)-4-hydroxyproline, O5-galactosyl-L-hydroxylysine
  3x4Hyp-GalHyl-COL15A1(28-1388): with 3 x (2S,4R)-4-hydroxyproline, O5-galactosyl-L-hydroxylysine
  3x4Hyp-GalHyl-COL16A1: with 3 x (2S,4R)-4-hydroxyproline, O5-galactosyl-L-hydroxylysine
  3x4Hyp-GalHyl-COL17A1(1-1497): with 3 x (2S,4R)-4-hydroxyproline, O5-galactosyl-L-hydroxylysine
  3x4Hyp-GalHyl-COL18A1(24-1754): with 3 x (2S,4R)-4-hydroxyproline, O5-galactosyl-L-hydroxylysine
  3x4Hyp-GalHyl-COL20A1: with 3 x (2S,4R)-4-hydroxyproline, O5-galactosyl-L-hydroxylysine
  3x4Hyp-GalHyl-COL21A1: with 3 x (2S,4R)-4-hydroxyproline, O5-galactosyl-L-hydroxylysine
  3x4Hyp-GalHyl-COL22A1: with 3 x (2S,4R)-4-hydroxyproline, O5-galactosyl-L-hydroxylysine
  3x4Hyp-GalHyl-COL23A1: with 3 x (2S,4R)-4-hydroxyproline, O5-galactosyl-L-hydroxylysine
  3x4Hyp-GalHyl-COL24A1: with 3 x (2S,4R)-4-hydroxyproline, O5-galactosyl-L-hydroxylysine
  3x4Hyp-GalHyl-COL25A1(1-654): with 3 x (2S,4R)-4-hydroxyproline, O5-galactosyl-L-hydroxylysine
  3x4Hyp-GalHyl-COL26A1: with 3 x (2S,4R)-4-hydroxyproline, O5-galactosyl-L-hydroxylysine
  3x4Hyp-GalHyl-COL27A1(42-1860): with 3 x (2S,4R)-4-hydroxyproline, O5-galactosyl-L-hydroxylysine
  3x4Hyp-GalHyl-COL28A1: with 3 x (2S,4R)-4-hydroxyproline, O5-galactosyl-L-hydroxylysine
  3x4Hyp-GalHyl-COL4A1(28-1669): with 3 x (2S,4R)-4-hydroxyproline, O5-galactosyl-L-hydroxylysine
  3,4-Hyp 5-Gal-Hyl collagen propeptides = any of 3x4Hyp-3Hyp-GalHyl-COL1A1(23-1464), 3x4Hyp-3Hyp-GalHyl-COL2A1(26-1487), 3x4Hyp-3Hyp-GalHyl-COL3A1(24-1466), 3x4Hyp-3Hyp-GalHyl-COL5A1(38-1838), 3x4Hyp-3Hyp-GalHyl-COL6A1, 3x4Hyp-3Hyp-GalHyl-COL7A1, 3x4Hyp-3Hyp-GalHyl-COL8A1(28-744), 3x4Hyp-3Hyp-GalHyl-COL9A1, 3x4Hyp-3Hyp-GalHyl-COL10A1, 3x4Hyp-3Hyp-GalHyl-COL11A1(36-1806), 3x4Hyp-3Hyp-GalHyl-COL12A1, 3x4Hyp-3Hyp-GalHyl-COL13A1, 3x4Hyp-3Hyp-GalHyl-COL14A1, 3x4Hyp-3Hyp-GalHyl-COL15A1(28-1388), 3x4Hyp-3Hyp-GalHyl-COL16A1, 3x4Hyp-3Hyp-GalHyl-COL17A1(1-1497), 3x4Hyp-3Hyp-GalHyl-COL18A1(24-1754), 3x4Hyp-3Hyp-GalHyl-COL19A1, 3x4Hyp-3Hyp-GalHyl-COL20A1, 3x4Hyp-3Hyp-GalHyl-COL21A1, 3x4Hyp-3Hyp-GalHyl-COL22A1, 3x4Hyp-3Hyp-GalHyl-COL23A1, 3x4Hyp-3Hyp-GalHyl-COL24A1, 3x4Hyp-3Hyp-GalHyl-COL25A1(1-654), 3x4Hyp-3Hyp-GalHyl-COL26A1, 3x4Hyp-3Hyp-GalHyl-COL27A1(42-1860), 3x4Hyp-3Hyp-GalHyl-COL28A1, 3x4Hyp-3Hyp-GalHyl-COL1A2(23-1366), 3x4Hyp-3Hyp-GalHyl-COL4A2(26-1712), 3x4Hyp-3Hyp-GalHyl-COL5A2(27-1499), 3x4Hyp-3Hyp-GalHyl-COL6A2(257-1019), 3x4Hyp-3Hyp-GalHyl-COL8A2, 3x4Hyp-3Hyp-GalHyl-COL9A2, 3x4Hyp-3Hyp-GalHyl-COL11A2, 3x4Hyp-3Hyp-GalHyl-COL4A3(29-1670), 3x4Hyp-3Hyp-GalHyl-COL5A3, 3x4Hyp-3Hyp-GalHyl-COL6A3(26-3177
), 3x4Hyp-3Hyp-GalHyl-COL9A3, 3x4Hyp-3Hyp-GalHyl-COL4A4, 3x4Hyp-3Hyp-GalHyl-COL4A5, 3Hyp-4Hyp-GalHyl-COL6A5, 3x4Hyp-3Hyp-GalHyl-COL4A6, 3Hyp-4Hyp-GalHyl-COL6A6, 3x4Hyp-3Hyp-GalHyl-COL4A1(28-1669)
  3x4Hyp-3Hyp-GalHyl-COL1A1(23-1464): with 3 x (2S,4R)-4-hydroxyproline, (2S,3S)-3-hydroxyproline, O5-galactosyl-L-hydroxylysine
  3x4Hyp-3Hyp-GalHyl-COL2A1(26-1487): with 3 x (2S,4R)-4-hydroxyproline, (2S,3S)-3-hydroxyproline, O5-galactosyl-L-hydroxylysine
  3x4Hyp-3Hyp-GalHyl-COL3A1(24-1466): with 3 x (2S,4R)-4-hydroxyproline, (2S,3S)-3-hydroxyproline, O5-galactosyl-L-hydroxylysine
  3x4Hyp-3Hyp-GalHyl-COL5A1(38-1838): with 3 x (2S,4R)-4-hydroxyproline, (2S,3S)-3-hydroxyproline, O5-galactosyl-L-hydroxylysine
  3x4Hyp-3Hyp-GalHyl-COL6A1: with 3 x (2S,4R)-4-hydroxyproline, (2S,3S)-3-hydroxyproline, O5-galactosyl-L-hydroxylysine
  3x4Hyp-3Hyp-GalHyl-COL7A1: with 3 x (2S,4R)-4-hydroxyproline, (2S,3S)-3-hydroxyproline, O5-galactosyl-L-hydroxylysine
  3x4Hyp-3Hyp-GalHyl-COL8A1(28-744): with 3 x (2S,4R)-4-hydroxyproline, (2S,3S)-3-hydroxyproline, O5-galactosyl-L-hydroxylysine
  3x4Hyp-3Hyp-GalHyl-COL9A1: with 3 x (2S,4R)-4-hydroxyproline, (2S,3S)-3-hydroxyproline, O5-galactosyl-L-hydroxylysine
  3x4Hyp-3Hyp-GalHyl-COL10A1: with 3 x (2S,4R)-4-hydroxyproline, (2S,3S)-3-hydroxyproline, O5-galactosyl-L-hydroxylysine
  3x4Hyp-3Hyp-GalHyl-COL11A1(36-1806): with 3 x (2S,4R)-4-hydroxyproline, (2S,3S)-3-hydroxyproline, O5-galactosyl-L-hydroxylysine
  3x4Hyp-3Hyp-GalHyl-COL12A1: with 3 x (2S,4R)-4-hydroxyproline, (2S,3S)-3-hydroxyproline, O5-galactosyl-L-hydroxylysine
  3x4Hyp-3Hyp-GalHyl-COL13A1: with 3 x (2S,4R)-4-hydroxyproline, (2S,3S)-3-hydroxyproline, O5-galactosyl-L-hydroxylysine
  3x4Hyp-3Hyp-GalHyl-COL14A1: with 3 x (2S,4R)-4-hydroxyproline, (2S,3S)-3-hydroxyproline, O5-galactosyl-L-hydroxylysine
  3x4Hyp-3Hyp-GalHyl-COL15A1(28-1388): with 3 x (2S,4R)-4-hydroxyproline, (2S,3S)-3-hydroxyproline, O5-galactosyl-L-hydroxylysine
  3x4Hyp-3Hyp-GalHyl-COL16A1: with 3 x (2S,4R)-4-hydroxyproline, (2S,3S)-3-hydroxyproline, O5-galactosyl-L-hydroxylysine
  3x4Hyp-3Hyp-GalHyl-COL17A1(1-1497): with 3 x (2S,4R)-4-hydroxyproline, (2S,3S)-3-hydroxyproline, O5-galactosyl-L-hydroxylysine
  3x4Hyp-3Hyp-GalHyl-COL18A1(24-1754): with 3 x (2S,4R)-4-hydroxyproline, (2S,3S)-3-hydroxyproline, O5-galactosyl-L-hydroxylysine
  3x4Hyp-3Hyp-GalHyl-COL19A1: with 3 x (2S,4R)-4-hydroxyproline, (2S,3S)-3-hydroxyproline, O5-galactosyl-L-hydroxylysine
  3x4Hyp-3Hyp-GalHyl-COL20A1: with 3 x (2S,4R)-4-hydroxyproline, (2S,3S)-3-hydroxyproline, O5-galactosyl-L-hydroxylysine
  3x4Hyp-3Hyp-GalHyl-COL21A1: with 3 x (2S,4R)-4-hydroxyproline, (2S,3S)-3-hydroxyproline, O5-galactosyl-L-hydroxylysine
  3x4Hyp-3Hyp-GalHyl-COL22A1: with 3 x (2S,4R)-4-hydroxyproline, (2S,3S)-3-hydroxyproline, O5-galactosyl-L-hydroxylysine
  3x4Hyp-3Hyp-GalHyl-COL23A1: with 3 x (2S,4R)-4-hydroxyproline, (2S,3S)-3-hydroxyproline, O5-galactosyl-L-hydroxylysine
  3x4Hyp-3Hyp-GalHyl-COL24A1: with 3 x (2S,4R)-4-hydroxyproline, (2S,3S)-3-hydroxyproline, O5-galactosyl-L-hydroxylysine
  3x4Hyp-3Hyp-GalHyl-COL25A1(1-654): with 3 x (2S,4R)-4-hydroxyproline, (2S,3S)-3-hydroxyproline, O5-galactosyl-L-hydroxylysine
  3x4Hyp-3Hyp-GalHyl-COL26A1: with 3 x (2S,4R)-4-hydroxyproline, (2S,3S)-3-hydroxyproline, O5-galactosyl-L-hydroxylysine
  3x4Hyp-3Hyp-GalHyl-COL27A1(42-1860): with 3 x (2S,4R)-4-hydroxyproline, (2S,3S)-3-hydroxyproline, O5-galactosyl-L-hydroxylysine
  3x4Hyp-3Hyp-GalHyl-COL28A1: with 3 x (2S,4R)-4-hydroxyproline, (2S,3S)-3-hydroxyproline, O5-galactosyl-L-hydroxylysine
  3x4Hyp-3Hyp-GalHyl-COL1A2(23-1366): with 3 x (2S,4R)-4-hydroxyproline, (2S,3S)-3-hydroxyproline, O5-galactosyl-L-hydroxylysine
  3x4Hyp-3Hyp-GalHyl-COL4A2(26-1712): with 3 x (2S,4R)-4-hydroxyproline, (2S,3S)-3-hydroxyproline, O5-galactosyl-L-hydroxylysine
  3x4Hyp-3Hyp-GalHyl-COL5A2(27-1499): with 3 x (2S,4R)-4-hydroxyproline, (2S,3S)-3-hydroxyproline, O5-galactosyl-L-hydroxylysine
  3x4Hyp-3Hyp-GalHyl-COL6A2(257-1019): with 3 x (2S,4R)-4-hydroxyproline, (2S,3S)-3-hydroxyproline, O5-galactosyl-L-hydroxylysine
  3x4Hyp-3Hyp-GalHyl-COL8A2: with 3 x (2S,4R)-4-hydroxyproline, (2S,3S)-3-hydroxyproline, O5-galactosyl-L-hydroxylysine
  3x4Hyp-3Hyp-GalHyl-COL9A2: with 3 x (2S,4R)-4-hydroxyproline, (2S,3S)-3-hydroxyproline, O5-galactosyl-L-hydroxylysine
  3x4Hyp-3Hyp-GalHyl-COL11A2: with 3 x (2S,4R)-4-hydroxyproline, (2S,3S)-3-hydroxyproline, O5-galactosyl-L-hydroxylysine
  3x4Hyp-3Hyp-GalHyl-COL4A3(29-1670): with 3 x (2S,4R)-4-hydroxyproline, (2S,3S)-3-hydroxyproline, O5-galactosyl-L-hydroxylysine
  3x4Hyp-3Hyp-GalHyl-COL5A3: with 3 x (2S,4R)-4-hydroxyproline, (2S,3S)-3-hydroxyproline, O5-galactosyl-L-hydroxylysine
  3x4Hyp-3Hyp-GalHyl-COL6A3(26-3177
): with 3 x (2S,4R)-4-hydroxyproline, (2S,3S)-3-hydroxyproline, O5-galactosyl-L-hydroxylysine
  3x4Hyp-3Hyp-GalHyl-COL9A3: with (2S,3S)-3-hydroxyproline, 3 x (2S,4R)-4-hydroxyproline, O5-galactosyl-L-hydroxylysine
  3x4Hyp-3Hyp-GalHyl-COL4A4: with 3 x (2S,4R)-4-hydroxyproline, (2S,3S)-3-hydroxyproline, O5-galactosyl-L-hydroxylysine
  3x4Hyp-3Hyp-GalHyl-COL4A5: with 3 x (2S,4R)-4-hydroxyproline, (2S,3S)-3-hydroxyproline, O5-galactosyl-L-hydroxylysine
  3Hyp-4Hyp-GalHyl-COL6A5: with (2S,4R)-4-hydroxyproline, (2S,3S)-3-hydroxyproline, O5-galactosyl-L-hydroxylysine
  3x4Hyp-3Hyp-GalHyl-COL4A6: with 3 x (2S,4R)-4-hydroxyproline, (2S,3S)-3-hydroxyproline, O5-galactosyl-L-hydroxylysine
  3Hyp-4Hyp-GalHyl-COL6A6: with (2S,4R)-4-hydroxyproline, (2S,3S)-3-hydroxyproline, O5-galactosyl-L-hydroxylysine
  3x4Hyp-3Hyp-GalHyl-COL4A1(28-1669): with 3 x (2S,4R)-4-hydroxyproline, (2S,3S)-3-hydroxyproline, O5-galactosyl-L-hydroxylysine
PMID: 10934207, 19075007, 12475640
Leads to: step 7, step 5